SUCNR1
Organism: Homo sapiens
Identifier: Q9BXA5
Protein name: Succinate receptor 1

Regulation collected from pathway and interaction resources:
- AR (Androgen receptor) regulates transcription of SUCNR1 [HTRIdb; PMID 20610535]
- E2F4 (Transcription factor E2F4) regulates transcription of SUCNR1 [HTRIdb; PMID 17531812]
- hsa-miR-369-3p targets the mRNA of SUCNR1 [miRTarBase; PMID 38703377]
- 1110 acts on SUCNR1 [Guide2Pharma; PMID 15141213, 23396314]
- 444266 acts on SUCNR1 [Guide2Pharma; PMID 28160606]

Intercellular roles and location: cell surface, extracellular, plasma membrane, plasma membrane transmembrane, receptor, transmembrane